# boceprevir
Type: synthetic organic, approved drug

Targets:
Cathepsin A [CTSA] (inhibitor, inhibition, selective; pIC50 6.0; human)
CoV 3C-like (main) protease (inhibitor, inhibition; pIC50 5.4; sars-cov-2; PMID 32541865)
CoV 3C-like (main) protease (inhibitor, inhibition; pKi 5.9; sars-cov-2; PMID 32541865)
CoV 3C-like (main) protease (inhibitor, inhibition; pIC50 5.6-6.0; sars-cov; PMID 33524017)